Calvin cycle in Prochlorococcus marinus (strain MIT 9313)

Class: Carbohydrate biosynthesis

Member: D-fructose 1,6-bisphosphatase class 2/sedoheptulose 1,7-bisphosphatase, gene PMT_0568, UniProt Q7V808, EC 3.1.3.11, 3.1.3.37
  beta-D-fructose 1,6-bisphosphate + H2O = beta-D-fructose 6-phosphate + phosphate [RHEA:11064]
  D-sedoheptulose 1,7-bisphosphate + H2O = D-sedoheptulose 7-phosphate + phosphate [RHEA:17461]
  Cofactors: Mn(2+)
